APLNR: pathway-derived functional interactions
Reactome functional interaction network. Organism: Homo sapiens.

- APLNR is functionally linked, without direction, to [same complex, shared input] APLN, GNAI1, GNAI2, GNAI3, GNAT3, GNB1, GNG2.
- APLNR is inhibited by (-) [inhibition] GPSM1, GPSM3.